# tensin
KEGG ortholog K18080
Symbol: TNS

## Functional classification
* KEGG Orthology (KO) > Brite Hierarchies > Protein families: metabolism > Protein phosphatases and associated proteins
* Protein phosphatases and associated proteins > Protein tyrosine phosphatases (PTPs) > Class I PTPs (Dual specificity phosphatases) > Phosphatase and Tensin homologs (PTEN)

## Genes in model organisms
* Homo sapiens (human): TNS2, TNS3, TNS1, TNS4
* Mus musculus (house mouse): Tns2, Tns4, Tns1, Tns3
* Drosophila melanogaster (fruit fly): Egfrap, by
* Caenorhabditis elegans (nematode): tns-1
* Rattus norvegicus (rat): Tns1, Tns4, Tns2, Tns3
* Danio rerio (zebrafish): tns1b, tns1a, tns2b, tns3.2, tns2a

## References
* Hafizi S et al. C1-TEN is a negative regulator of the Akt/PKB signal transduction pathway and inhibits cell survival, proliferation, and migration. FASEB J 19:971-3 (2005) doi:10.1096/fj.04-2532fje
